Target: OR5B21
Organism: Homo sapiens
Identifier: A6NL26
Protein name: Olfactory receptor 5B21

Regulation collected from pathway and interaction resources:
1. FOXP3 (Forkhead box protein P3) regulates transcription of OR5B21 [HTRIdb; PMID 20554955]

Intercellular roles and location: cell surface, extracellular, plasma membrane, plasma membrane transmembrane, receptor, transmembrane